BST1: pathway-derived functional interactions
Reactome functional interaction network. Organism: Homo sapiens.

BST1 is acted on by [catalysis] GPLD1.